*Glutathione Metabolism in Trypanosoma cruzi Dm28c
Subsystem of iIS312_Amastigote, a genome-scale metabolic model of Trypanosoma cruzi Dm28c. It holds 4 reactions and 3 genes.

reaction | equation | compartment | EC | gene rule | PMID
GTHPi: Glutathione peridoxase | 2 Reduced glutathione + Hydrogen peroxide ⇌ Oxidized glutathione + 2 H2O | cytosol | 1.11.1.9 | TCDM_13950 or TCDM_14122 | -
GTHPm: Glutathione peroxidase  mitochondria | 2 Reduced glutathione + Hydrogen peroxide ⇌ Oxidized glutathione + 2 H2O | mitochondria | 1.11.1.9 | TCDM_13950 or TCDM_14122 | -
GTHPx: Glutathione peridoxase | 2 Reduced glutathione + Hydrogen peroxide ⇌ Oxidized glutathione + 2 H2O | peroxisome/glyoxysome | - | TCDM_13950 or TCDM_14122 | -
OPAH: 5-Oxoproline amidohydrolase (ATP-hydrolysing) (ir) | 5-Oxoproline + ATP C10H12N5O13P3 + 2 H2O → ADP C10H12N5O10P2 + L-Glutamate + H+ + Phosphate | cytosol | 3.5.2.9 | TCDM_02419 | -